Pathway: 5-phospho-alpha-D-ribose 1-diphosphate biosynthesis
Organism: Wolinella succinogenes (strain ATCC 29543 / DSM 1740 / CCUG 13145 / JCM 31913 / LMG 7466 / NCTC 11488 / FDC 602W) (Vibrio succinogenes)

Class: Metabolic intermediate biosynthesis

Sub-pathway: 5-phospho-alpha-D-ribose 1-diphosphate from D-ribose 5-phosphate (route I)
Step 1 of 1: Ribose-phosphate pyrophosphokinase, gene prs (WS1635), UniProt Q7M8J0, EC 2.7.6.1
  D-ribose 5-phosphate + ATP = 5-phospho-alpha-D-ribose 1-diphosphate + AMP + H(+) [RHEA:15609]
  Cofactors: Mg(2+)
  Location: Cytoplasm
  Evidence for the pathway: by sequence model
